EC 6.3.2.62: beta-tubulin-glutamate ligase (BRENDA)

Protein in Mus musculus: Ttll7 (A4Q9F0) [Mukai 2009]; Ttll7 (A4Q9F0), Ttll4 (Q80UG8) [van Dijk 2007]
Natural substrates and products in Mus musculus: ATP + [beta-tubulin]-(alpha-L-glutamyl-gamma-L-glutamyl)-L-glutamate + n L-glutamate -> [beta-tubulin]-(gamma-(poly-alpha-L-glutamyl)-L-glutamyl)-L-glutamate + n ADP + n phosphate ((1c)) [Mukai 2009]; ATP + [beta-tubulin]-(gamma-L-glutamyl)-L-glutamate + L-glutamate -> [beta-tubulin]-(alpha-L-glutamyl-gamma-L-glutamyl)-L-glutamate + ADP + phosphate ((1b)) [Mukai 2009]; ATP + [beta-tubulin]-L-glutamate + L-glutamate -> [beta-tubulin]-(gamma-L-glutamyl)-L-glutamate + ADP + phosphate ((1a)) [Mukai 2009]; n ATP + [beta-tubulin]-L-glutamate + n L-glutamate -> [beta-tubulin]-(gamma-(poly-alpha-L-glutamyl)-L-glutamyl)-L-glutamate + n ADP + n phosphate (the whole activity to microtubules is about 2.5fold higher than that to unpolymerized tubulin. When microtubules are used as substrates, recombinant enzyme exhibits activity highly preferential to beta-tubulin. The substrate preference drastically decreases when unpolymerized tubulin dimers are used as substrates) [Mukai 2009]
Substrates and products in Mus musculus: ATP + [beta-tubulin]-L-glutamate + L-glutamate -> [tubulin]-(gamma-(poly-alpha-L-glutamyl)-L-glutamyl)-L-glutamate + ADP + phosphate (the enzyme performs both initiation and elongation in the polyglutamylation reaction on beta-tubulin through a random sequential pathway) [Mukai 2009]; ATP + [alpha-tubulin]-L-glutamate + L-glutamate -> [alpha-tubulin]-(gamma-L-glutamyl)-L-glutamate + ADP + phosphate (high initiating activity, no elongation activity. The enzyme modifies both alpha- and beta-tubulin and shows a preference towards beta-tubulin) [van Dijk 2007]; ATP + [beta-tubulin]-L-glutamate + L-glutamate -> [beta-tubulin]-(gamma-L-glutamyl)-L-glutamate + ADP + phosphate (high initiating activity, no elongation activity. The enzyme modifies both alpha- and beta-tubulin and shows a preference towards beta-tubulin) [van Dijk 2007]; n ATP + [alpha-tubulin]-L-glutamate + n L-glutamate -> [alpha-tubulin]-(gamma-(poly-alpha-L-glutamyl)-L-glutamyl)-L-glutamate + n ADP + n phosphate (high initiating activity, low elongation activity. The enzyme modifies both alpha- and beta-tubulin and shows a preference towards beta-tubulin) [van Dijk 2007]; n ATP + [beta-tubulin]-L-glutamate + n L-glutamate -> [beta-tubulin]-(gamma-(poly-alpha-L-glutamyl)-L-glutamyl)-L-glutamate + n ADP + n phosphate (high initiating activity, low elongation activity. The enzyme modifies both alpha- and beta-tubulin and shows a preference towards beta-tubulin) [van Dijk 2007]
Metals and ions in Mus musculus: Mg2+ (8 mM used in assay conditions) [Mukai 2009]
Inhibitors (-) in Mus musculus: Adenylyl imidodiphosphate (pH 7.0, 30°C, at a 600fold higher concentration compared with the ATP concentration, almost completely inhibits the enzyme. Competitive inhibition for ATP. Noncompetitive inhibitor for glutamate and tubulin) [Mukai 2009]; ADP (about 98% inhibition at 30 mM; pH 7.0, 30°C, at a 600fold higher concentration compared with the ATP concentration, almost completely inhibits the enzyme) [Mukai 2009]; AMP (about 98% inhibition at 30 mM; pH 7.0, 30°C, at a 600fold higher concentration compared with the ATP concentration, almost completely inhibits the enzyme) [Mukai 2009]; AMP-PNP (about 98% inhibition at 30 mM, competitive inhibitor for ATP, noncompetitive inhibitorn for glutamate and tubulin) [Mukai 2009]; ATAEEEGEMYEDDDEESEAQGPK (about 80% inhibition at 10 mM) [Mukai 2009]; C-terminal peptide of class III-tubulin (competitive inhibitor for tubulin. Noncompetitive inhibition against glutamate and ATP) [Mukai 2009]; DATAEEGEFEEEAEEEVA L (about 70% inhibition at 10 mM) [Mukai 2009]; gamma-L-glutamyl-L-cysteine (about 58% inhibition at 10 mM) [Mukai 2009]; gamma-L-glutamyl-L-glutamate (pH 7.0, 30°C, competitive inhibitor for glutamate. Noncompetitive inhibitor for ATP and tubulin) [Mukai 2009]; gamma-L-glutamyl-L-leucine (about 60% inhibition at 10 mM) [Mukai 2009]; gammaGlu-Glu (80% inhibition at 10 mM, noncompetitive inhibitor for ATP and tubulin) [Mukai 2009]; Gly (less than 10% inhibition at 10 mM) [Mukai 2009]; L-Asp (about 35% inhibition at 10 mM) [Mukai 2009]; L-Gln (about 50% inhibition at 10 mM) [Mukai 2009]; L-His (about 40% inhibition at 10 mM) [Mukai 2009]; L-Leu (about 15% inhibition at 10 mM) [Mukai 2009]; L-Tyr (about 10% inhibition at 10 mM) [Mukai 2009]; NaCl (the polyglutamylase activity of the recombinant enzyme is inhibited by NaCl in proportion to the concentrations of NaCl: 100 mM NaCl suppresses the enzyme activity at 40%, and 200 mM NaCl suppressed it at 90%) [Mukai 2009]
Ki in Mus musculus: 0.02 mM for Adenylyl imidodiphosphate (pH 7.0, 30°C, versus ATP) [Mukai 2009]; 0.12 mM for Adenylyl imidodiphosphate (pH 7.0, 30°C, versus L-glutamate) [Mukai 2009]; 0.23 mM for Adenylyl imidodiphosphate (pH 7.0, 30°C, versus beta-tubulin) [Mukai 2009]; 0.5 mM for C-terminal peptide of class III-tubulin (pH 7.0, 30°C, versus beta-tubulin) [Mukai 2009]; 0.83 mM for C-terminal peptide of class III-tubulin (pH 7.0, 30°C, versus ATP) [Mukai 2009]; 1.06 mM for C-terminal peptide of class III-tubulin (pH 7.0, 30°C, versus L-glutamate) [Mukai 2009]
KM in Mus musculus: 0.0125 mM for [beta-tubulin]-L-glutamate (at pH 7.0 and 30°C) [Mukai 2009]; 0.0128 mM for L-glutamate (at pH 7.0 and 30°C) [Mukai 2009]; 0.0133 mM for ATP (at pH 7.0 and 30°C) [Mukai 2009]; 3.1 mM for [beta-tubulin]-L-glutamate (pH 7.0, 30°C, enzyme from adult brain, 0.006 mM L-glutamate) [Mukai 2009]; 4.4 mM for L-glutamate (pH 7.0, 30°C, enzyme from newborn brain, 0.05 mM ATP) [Mukai 2009]; 5.4 mM for L-glutamate (pH 7.0, 30°C, enzyme from adult brain, 0.05 mM ATP) [Mukai 2009]; 6.7 mM for [beta-tubulin]-L-glutamate (pH 7.0, 30°C, enzyme from newborn brain, 0.05 mM L-glutamate) [Mukai 2009]; 7.5 mM for ATP (pH 7.0, 30°C, enzyme from adult brain, 0.006 mM L-glutamate) [Mukai 2009]; 15.8 mM for [beta-tubulin]-L-glutamate (pH 7.0, 30°C, enzyme from newborn brain, 0.05 mM ATP) [Mukai 2009]; 16 mM for ATP (pH 7.0, 30°C, enzyme from newborn brain, 0.05 mM L-glutamate) [Mukai 2009]; 19.1 mM for ATP (pH 7.0, 30°C, enzyme from adult brain, 0.017 mM tubulin) [Mukai 2009]; 19.6 mM for L-glutamate (pH 7.0, 30°C, enzyme from newborn brain, 0.017 mM tubulin) [Mukai 2009]; 20.2 mM for L-glutamate (pH 7.0, 30°C, enzyme from adult brain, 0.017 mM tubulin) [Mukai 2009]; 21.8 mM for [beta-tubulin]-L-glutamate (pH 7.0, 30°C, enzyme from adult brain, 0.05 mM ATP) [Mukai 2009]; 26.5 mM for ATP (pH 7.0, 30°C, enzyme from newborn brain, 0.017 mM tubulin) [Mukai 2009]
Function in Mus musculus: metabolism (the enzyme TTLL7 performs both initiation and elongation in the polyglutamylation reaction on beta-tubulin) [Mukai 2009]
Source tissue in Mus musculus: brain (adult and newborn) [Mukai 2009]
pH optimum in Mus musculus: 7 [Mukai 2009]
Storage in Mus musculus: -80°C, 50 mM Tris-HCl (pH 7.4), 20 mM NaCl, 1 mM EDTA, and 1 mM dithiothreitol, at least 3 months, no loss of activity [Mukai 2009]
Cloning in Mus musculus: expressed in Escherichia coli Rosetta (DE3) cells [Mukai 2009]; overexpression in HeLa cells [van Dijk 2007]
Purification in Mus musculus: glutathione-Sepharose bead chromatography, and Superdex 200 gel filtration [Mukai 2009]
Names used in Mus musculus: beta-tubulin-selective polyglutamylase [Mukai 2009]; TTLL7 [Mukai 2009, van Dijk 2007]; TTLL4 [van Dijk 2007]

Protein in Homo sapiens: TTLL7 (Q6ZT98) [Schumacher 2015, Garnham 2017]
Natural substrates and products in Homo sapiens: n ATP + [beta-tubulin]-L-glutamate + n L-glutamate -> [beta-tubulin]-(gamma-(poly-alpha-L-glutamyl)-L-glutamyl)-L-glutamate + n ADP + n phosphate (overall reaction) [Garnham 2017]
Substrates and products in Homo sapiens: ATP + alpha-tubulin + L-glutamate -> L-glutamyl-alpha-tubulin + ADP + phosphate [Schumacher 2015]; n ATP + [beta-tubulin]-L-glutamate + n L-glutamate -> [beta-tubulin]-(gamma-(poly-alpha-L-glutamyl)-L-glutamyl)-L-glutamate + n ADP + n phosphate (overall reaction. There are two main glutamylation sites in beta-tubulin: E434 and E441. E442 and E443 are also modified, but with much lower frequency) [Garnham 2017]
Metals and ions in Homo sapiens: Mg2+ (required) [Garnham 2017]
Localisation in Homo sapiens: axoneme [Garnham 2017]; cilium [Garnham 2017]
Crystal structure in Homo sapiens: structure of TTLL7 bound to the microtubule. Enzyme displays a tripartite microtubule recognition strategy and uses its core to engage the disordered anionic tails of alpha- and beta-tubulin, and a flexible cationic domain to bind the microtubule and position itself for beta-tail modification [Schumacher 2015]
Names used in Homo sapiens: TTLL7 [Schumacher 2015]; beta-tubulin-specific glutamylase [Garnham 2017]; TTLL7 (isoform) [Garnham 2017]; tubulin tyrosine ligase-like 7 [Garnham 2017]

Protein in Tetrahymena thermophila: Ttll6a (Q23MT7) [van Dijk 2007]
Substrates and products in Tetrahymena thermophila: n ATP + [alpha-tubulin]-(alpha-L-glutamyl-gamma-L-glutamyl)-L-glutamate + n L-glutamate -> [alpha-tubulin]-(gamma-(poly-alpha-L-glutamyl)-L-glutamyl)-L-glutamate + n ADP + n phosphate (no initiating activity, high elongation activity. The enzyme modifies both alpha- and beta-tubulin and shows a preference towards beta-tubulin) [van Dijk 2007]; n ATP + [beta-tubulin]-(alpha-L-glutamyl-gamma-L-glutamyl)-L-glutamate + n L-glutamate -> [beta-tubulin]-(gamma-(poly-alpha-L-glutamyl)-L-glutamyl)-L-glutamate + n ADP + n phosphate (no initiating activity, high elongation activity. The enzyme modifies both alpha- and beta-tubulin and shows a preference towards beta-tubulin) [van Dijk 2007]
Names used in Tetrahymena thermophila: elongating polyglutamylase [van Dijk 2007]; TtTtll6Ap [van Dijk 2007]

References:
[Schumacher 2015] Schumacher, D.; Helma, J.; Mann, F.A.; Pichler, G.; Natale, F.; Krause, E.; Cardoso, M.C.; Hackenberger, C.P.; Leonhardt, H. Versatile and efficient site-specific protein functionalization by tubulin tyrosine ligase (2015), Angew. Chem. Int. Ed. Engl., 54, 13787-13791 .
[Mukai 2009] Mukai, M.; Ikegami, K.; Sugiura, Y.; Takeshita, K.; Nakagawa, A. Mitsutoshi Setou Recombinant mammalian tubulin polyglutamylase TTLL7 performs both initiation and elongation of polyglutamylation on - tubulin through a random sequential pathway (2009), Biochemistry, 48, 1084-1093 .
[van Dijk 2007] van Dijk, J.; Rogowski, K.; Miro, J.; Lacroix, B.; Edde, B.; Janke, C. A targeted multienzyme mechanism for selective microtubule polyglutamylation (2007), Mol. Cell, 26, 437-448 .
[Garnham 2017] Garnham, C.P.; Yu, I.; Li, Y.; Roll-Mecak, A. Crystal structure of tubulin tyrosine ligase-like 3 reveals essential architectural elements unique to tubulin monoglycylases (2017), Proc. Natl. Acad. Sci. USA, 114, 6545-6550 .